16S-rRNA-pseudouridine516 (cpd21835) in ModelSEED biochemistry

formula C9H10N2O12P2R2, charge -2; SMILES *OP(=O)([O-])OC[C@H]1O[C@@H](c2c[nH]c(=O)[nH]c2=O)[C@H](O)[C@@H]1OP(=O)([O-])O*

Synonyms: a 16S rRNA pseudouridine; a 16S rRNA pseudouridine516; a 18S rRNA pseudouridine; a 21S rRNA containing pseudouridine; a 21S rRNA pseudouridine; a 23S  rRNA pseudouridine; a pseudouridine in 16S rRNA; a pseudouridine in 18S rRNA

MetaCyc 16S-rRNA-pseudouridine516, 16S-rRNAs-Pseudouridines, 18S-rRNAs-Pseudouridines

Formed in:
- 16S-rRNA-uridine516 <=> 16S-rRNA-pseudouridine516 (rxn22173, EC 5.4.99.19)
- 16S-rRNA-uracil1498 <=> 16S-rRNA-pseudouridine516 (rxn41377, EC 5.4.99.-)
- tRNA-uridines <=> 16S-rRNA-pseudouridine516 (rxn57128)
Consumed in:
- S-Adenosyl-L-methionine + 16S-rRNA-pseudouridine516 <=> S-Adenosyl-homocysteine + H+ + 18S-rRNA-N1-methylpseudouridine-1191 (rxn57133)